alginate degradation locus of Alteromonas macleodii (PUL0054)
============================================================

Experimentally studied polysaccharide utilization locus (dbCAN-PUL).
Substrate: alginate
Direction: degradation
Organism: Alteromonas macleodii
Genome: CP003873.1, 1019219-1032616
Loci: AMBAS45_04385-AMBAS45_04425
Evidence: sequence homology analysis, NMR, size-exclusion chromatography, clone and expression, recombinant protein expression, enzyme kinetic analysis
PMID: 29795267
CAZyme families: PL17_2|PL17,PL6|PL6_1
Paper: Ancient acquisition of "alginate utilization loci" by human gut microbiota. 29795267, Sci Rep. 2018 May 23;8(1):8075. doi: 10.1038/s41598-018-26104-1.

In bacteria from the phylum Bacteroidetes, the genes coding for enzymes involved in polysaccharide degradation are often colocalized and coregulated in so-called "polysaccharide utilization loci" (PULs). PULs dedicated to the degradation of marine polysaccharides (e.g. laminaran, ulvan, alginate and porphyran) have been characterized in marine bacteria. Interestingly, the gut microbiome of Japanese individuals acquired, by lateral transfer from marine bacteria, the genes involved in the breakdown of porphyran, the cell wall polysaccharide of the red seaweed used in maki. Sequence similarity analyses predict that the human gut microbiome also encodes enzymes for the degradation of alginate, the main cell wall polysaccharide of brown algae. We undertook the functional characterization of diverse polysaccharide lyases from family PL17, frequently found in marine bacteria as well as those of human gut bacteria. We demonstrate here that this family is polyspecific. Our phylogenetic analysis of family PL17 reveals that all alginate lyases, which have all the same specificity and mode of action, cluster together in a very distinct subfamily. The alginate lyases found in human gut bacteria group together in a single clade which is rooted deeply in the PL17 tree. These enzymes were found in PULs containing PL6 enzymes, which also clustered together in the phylogenetic tree of PL6. Together, biochemical and bioinformatics analyses suggest that acquisition of this system appears ancient and, because only traces of two successful transfers were detected upon inspection of PL6 and PL17 families, the pace of acquisition of marine polysaccharide degradation system is probably very slow.

Genes in order:

AMBAS45_04385, 1-723 (-): hypothetical protein
AMBAS45_04390, 1216-4170 (+): TonB-dependent receptor
AMBAS45_04395, 4561-5439 (+): tartronate semialdehyde reductase
AMBAS45_04400, 5492-7780 (+): CAZyme, PL6 + PL6_1
AMBAS45_04405, 7787-9991 (+): CAZyme, PL17_2 + PL17
AMBAS45_04410, 10010-10354 (+): signal transduction protein, AraC_binding
AMBAS45_04415, 10357-11652 (+): transporter, TC 2.A.1.14.25
AMBAS45_04420, 11720-12655 (+): signal transduction protein, PfkB
AMBAS45_04425, 12781-13398 (+): 4-hydroxy-2-oxoglutarate aldolase / 2-dehydro-3-deoxyphosphogluconate aldolase